Mitonuclear gene groups associated with disease in GWAS are significantly enriched for protein–protein interactions
Network analysis of mitonuclear GWAS reveals functional networks and tissue expression profiles of disease-associated genes. Simon C. Johnson, et al. Hum Genet. 2017;136(1):55-65. PMC5214989, F2

Mitonuclear gene groups associated with disease in GWAS are significantly enriched for protein–protein interactions. STRING networks generated from the gene products of mitonuclear genes associated with a cancer, b inflammatory disease, c neurodegenerative disease, d metabolic disease, and e cardiovascular disease. Number of disease-specific GWAS catalog appearances indicated by the shade of the network symbol. Isolated gene products with no network interactions omitted from these plots. f Total genes in each disease group, percentage present in each interaction network, and p values for enrichment of protein–protein interactions by STRING pathway analysis. Infectious disease and psychological disorders were not enriched for protein–protein interactions (see Fig. S2). g Number of network interactions for each mitonuclear gene appearing once or more than once in the GWAS catalog by disease group; ***p < 0.0005, ****p < 0.0001, †p = 0.15 by pairwise t test. (see Supplemental File 4) (C cancer, ID inflammatory disease, ND neurodegenerative disease, MD metabolic disease, CVD cardiovascular disease)

Possible Homo sapiens genes, matched automatically to the figure's text: DCLK1, CDH13, ERBB4, FBN1, BCL2L11, DDX1, PMAIP1, SYN3, FHIT, DCN, MCL1, APOE, RAF1, ATM, CYCS, SNCA, SH2B3, MRPS6, ACTA2, TERT, BCL2, DNM2, TMTC1, NUBPL, FADS2, ACTC1, APOA1, ALDH2, FDFT1, XBP1, INSIG1, TOMM40, CFL1, ANK2, COMTD1, MTHFD1L, STMN2, DPF1, ACTN1, TFRC, COX11, MBP, MOBP, LYRM4, STK35, COX18, HAO1, NOA1, KRT8, APCDD1, TSEN2, CPS1, RPN2, BMS1, SUCLA2, ALDH7A1, DLST, PNKD, MSRA, LYPLAL1, GNA12, ISL1, VEGFA, ICOSLG, CD28, SAMM50, AUH, RHOB, ACADS, PRKCH, ANXA11, SLC25A28, RPL27A, RAB5B, IREB2, ACSL6, BIN1, IDE, ACO1, GPX4, SLC22A4, ARPC2, PSAP, GALC, DLD, PARK7, CTH, BAD, MRPL23, TRIAP1, MRPS22, MLH3, TRIB1
